MalR2 - Streptococcaceae
Streptococcaceae, RegPrecise 3

Biological process: Maltose utilization; Maltodextrin utilization
Effector: Maltose
Regulator family: LacI
Regulator type: Transcription factor
Genomes: Streptococcus pyogenes M1 GAS (6 genes); Streptococcus dysgalactiae subsp. equisimilis GGS_124 (6 genes); Streptococcus equi subsp. zooepidemicus MGCS10565 (4 genes); Streptococcus gallolyticus UCN34 (1 genes)
Most common sites: TAACTTAAACGTTTAAGTTA, TAACTTAAACGTTTAAGTTT, CAACTTAAACGTTTAAATTA

Regulated gene orthologs, most conserved first:
- malX (Maltose/maltodextrin ABC transporter, substrate-binding protein): 3 of 4 genomes (SPy1306, SDEG_1305, Sez_1266)
- amyB (Neopullulanase (EC 3.2.1.135)): 3 of 4 genomes (SPy1304, SDEG_1304, Sez_1265)
- malC (Maltose/maltodextrin ABC transporter, permease protein 1): 3 of 4 genomes (SPy1301, SDEG_1303, Sez_1263)
- amyA (Cyclodextrin glucanotransferase( EC:2.4.1.19 )): 2 of 4 genomes (SPy1302, Sez_1264)
- malD (Maltose/maltodextrin ABC transporter, permease protein 2): 2 of 4 genomes (SPy1299, SDEG_1301)
- malA (Maltodextrose utilization protein MalA): 2 of 4 genomes (SPy1298, SDEG_1300)
- GALLO_0751 (Putative secreted protein): 1 of 4 genomes (GALLO_0751)
